MNXR107734: reduced ferredoxin:dinitrogen oxidoreductase (ATP-hydrolysing)

Reaction: N2 + 2 e(-) = diazenium
Not balanced or not checked.
EC numbers: 1.18.6.1 (nitrogenase)

The same reaction in each source database:
- KEGG R02802 (reduced ferredoxin:dinitrogen oxidoreductase (ATP-hydrolysing)): Nitrogen + 2 e- + 2 H+ <=> Diimine
- ModelSEED rxn06245 (Reduced ferredoxin:dinitrogen oxidoreductase (ATP-hydrolysing); R02802): 2 H+ + N2 + 2 e- = Diimine
